RHEA:86163: (9Z)-17-[(6-O-acetyl-beta-D-glucosyl-(1->2)-beta-D-glucosyl)oxy]-octadecenoate + acetyl-CoA = (9Z)-17-hydroxyoctadec-9-enoate 17-O-(6-O-acetyl-beta-D-glucosyl)-(1->2)-6-O-acetyl-beta-D-glucoside + CoA

Participants:
- (9Z)-17-[(6-O-acetyl-beta-D-glucosyl-(1->2)-beta-D-glucosyl)oxy]-octadecenoate [17-[(6-O-acetyl-β-D-glucosyl-(1→2)-β-D-glucosyl)oxy]-oleate]: CHEBI:235442; formula C32H55O14, charge -1; SMILES CC(=O)OC[C@H]1O[C@@H](OC(C)CCCCCC/C=C\CCCCCCCC(=O)[O-])[C@H](O[C@@H]2O[C@H](CO)[C@@H](O)[C@H](O)[C@H]2O)[C@@H](O)[C@@H]1O
- acetyl-CoA [acetyl-CoA(4−)]: CHEBI:57288; formula C23H34N7O17P3S, charge -4; SMILES CC(=O)SCCNC(=O)CCNC(=O)[C@H](O)C(C)(C)COP(=O)([O-])OP(=O)([O-])OC[C@H]1O[C@@H](n2cnc3c(N)ncnc32)[C@H](O)[C@@H]1OP(=O)([O-])[O-]
- (9Z)-17-hydroxyoctadec-9-enoate 17-O-(6-O-acetyl-beta-D-glucosyl)-(1->2)-6-O-acetyl-beta-D-glucoside [(9Z)-17-hydroxyoctadec-9-enoate 17-O-diacetylsophoroside]: CHEBI:144060; formula C34H57O15, charge -1; SMILES CC(=O)OC[C@H]1O[C@@H](O[C@H]2[C@H](OC(C)CCCCCC/C=C\CCCCCCCC(=O)[O-])O[C@H](COC(C)=O)[C@@H](O)[C@@H]2O)[C@H](O)[C@@H](O)[C@@H]1O
- CoA [coenzyme A(4−)]: CHEBI:57287; formula C21H32N7O16P3S, charge -4; SMILES CC(C)(COP(=O)([O-])OP(=O)([O-])OC[C@H]1O[C@@H](n2cnc3c(N)ncnc32)[C@H](O)[C@@H]1OP(=O)([O-])[O-])[C@@H](O)C(=O)NCCC(=O)NCCS
Reaction SMILES (left to right): CC(=O)OC[C@H]1O[C@@H](OC(C)CCCCCC/C=C\CCCCCCCC(=O)[O-])[C@H](O[C@@H]2O[C@H](CO)[C@@H](O)[C@H](O)[C@H]2O)[C@@H](O)[C@@H]1O.CC(=O)SCCNC(=O)CCNC(=O)[C@H](O)C(C)(C)COP(=O)([O-])OP(=O)([O-])OC[C@H]1O[C@@H](N2C=NC3=C2N=CN=C3N)[C@H](O)[C@@H]1OP(=O)([O-])[O-]>>CC(=O)OC[C@H]1O[C@@H](O[C@H]2[C@H](OC(C)CCCCCC/C=C\CCCCCCCC(=O)[O-])O[C@H](COC(C)=O)[C@@H](O)[C@@H]2O)[C@H](O)[C@@H](O)[C@@H]1O.CC(C)(COP(=O)([O-])OP(=O)([O-])OC[C@H]1O[C@@H](N2C=NC3=C2N=CN=C3N)[C@H](O)[C@@H]1OP(=O)([O-])[O-])[C@@H](O)C(=O)NCCC(=O)NCCS
Status: approved, chemically balanced.

Enzymes curated in Swiss-Prot (1 proteins, 1 organisms):
- Starmerella bombicola (Yeast) (Candida bombicola): at, Sophorolipid acetyltransferase (G0YF19; physiological direction left-to-right; experimental; PMID:26298016)

Literature: PMID:26298016
